N-(4-chloro-3-methoxyphenyl)-2-picolinamide
organism not stated, Comparative Toxicogenomics Database, MeSH C587536

Interactions in context:
- N-(4-chloro-3-methoxyphenyl)-2-picolinamide binds to and affects the activity of GRM4 protein (PMID 21247167)
